EC 5.4.2.8, phosphomannomutase (SABIO-RK enzyme)
Other names: alpha-D-mannose 1,6-phosphomutase; mannose phosphomutase; phosphomannose mutase; D-mannose 1,6-phosphomutase
Class: Isomerases > Intramolecular transferases (mutases) > Phosphotransferases (phosphomutases)

Reactions measured:
- D-Mannose 6-phosphate <-> D-Mannose 1-phosphate
- D-Glucose 1-phosphate <-> D-Glucose 6-phosphate
- D-Mannose 6-phosphate + D-Glucose 1,6-bisphosphate <-> D-Glucose 6-phosphate + D-Mannose 1,6-bisphosphate
- alpha-D-Glucose 1-phosphate <-> alpha-D-Glucose 6-phosphate
- alpha-D-Mannose 1-phosphate <-> alpha-D-Mannose 6-phosphate